MNXR173959: indolepyruvate ferredoxin oxidoreductase

Reaction: CO2 + Reduced-ferredoxins + (indol-3-yl)acetyl-CoA = indole-3-pyruvate + Oxidized-ferredoxins + CoA
Not balanced or not checked.
Compounds:
- CO2 (MNXM13; chebi:16526), CO2, charge 0, SMILES O=C=O
- Reduced-ferredoxins (MNXM681091; seedM:cpd28082), Fe2S2*8, charge 5, SMILES [*][*][Fe+2]1([*][*])S[Fe+3]([*][*])([*][*])S1
- (indol-3-yl)acetyl-CoA (MNXM735462; chebi:57271), C31H39N8O17P3S, charge -4, SMILES CC(C)(COP(=O)([O-])OP(=O)([O-])OC[C@H]1O[C@@H](N2C=NC3=C2N=CN=C3N)[C@H](O)[C@@H]1OP(=O)([O-])[O-])[C@@H](O)C(=O)NCCC(=O)NCCSC(=O)CC1=CNC2=C1C=CC=C2
- indole-3-pyruvate (MNXM315; chebi:17640), C11H8NO3, charge -1, SMILES O=C([O-])C(=O)CC1=CNC2=C1C=CC=C2
- Oxidized-ferredoxins (MNXM588581; seedM:cpd27757), Fe2S2*8, charge 6, SMILES [*][*][Fe+3]1([*][*])S[Fe+3]([*][*])([*][*])S1
- CoA (MNXM727276; chebi:57287), C21H32N7O16P3S, charge -4, SMILES CC(C)(COP(=O)([O-])OP(=O)([O-])OC[C@H]1O[C@@H](N2C=NC3=C2N=CN=C3N)[C@H](O)[C@@H]1OP(=O)([O-])[O-])[C@@H](O)C(=O)NCCC(=O)NCCS
EC numbers: 1.2.7.8 (indolepyruvate ferredoxin oxidoreductase)

The same reaction in each source database:
- ModelSEED rxn17213 (indolepyruvate ferredoxin oxidoreductase; 1.2.7.8-RXN.c; 3-(indol-3-yl)pyruvate synthase (ferredoxin); 3-(indol-3-yl)pyruvate:ferredoxin oxidoreductase (decarboxylating, CoA-indole-acetylating); IOR): CoA + Indolepyruvate + Oxidized-ferredoxins = CO2 + H+ + S-2-(Indol-3-yl)acetyl-CoA + Reduced-ferredoxins
